copper (II) diacetyl-di(N(4)-methylthiosemicarbazone)
Mus musculus, Comparative Toxicogenomics Database, MeSH C089548

Effects on cell and tissue processes:
- [copper (II) diacetyl-di(N(4)-methylthiosemicarbazone) co-treated with Oxygen deficiency] results in decreased cell population proliferation, in Colon, Cell Line, Tumor (PMID 21315269)
- copper (II) diacetyl-di(N(4)-methylthiosemicarbazone) results in decreased cell population proliferation, in Colon, Cell Line, Tumor (PMID 21315269)
